EC 2.7.11.15: beta-adrenergic-receptor kinase (BRENDA) (part 7 of 7)

Cannavo, A.; Liccardo, D.; Lymperopoulos, A.; Gambino, G.; DAmico, M.L.; Rengo, F.; Koch, W.J.; Leosco, D.; Ferrara, N.; Rengo, G. beta Adrenergic receptor kinase c-terminal peptide gene-therapy improves beta2-adrenergic receptor-dependent neoangiogenesis after hindlimb ischemia (2016), J. Pharmacol. Exp. Ther., 356, 503-513.
Organisms: Rattus norvegicus
Natural substrates and products: ATP + [beta-adrenergic receptor] -> ADP + phospho-[beta-adrenergic receptor]
Inhibitors (-): beta adrenergic receptor kinase C-terminal peptide
Expression: down-regulated (15 days of ischemia result in 2-fold increase in enzyme levels in the ischemic muscle)
Source tissue: skeletal muscle
Names used: G protein-coupled receptor kinase 2; GRK2

So, C.H.; Michal, A.; Komolov, K.E.; Luo, J.; Benovic, J.L. G protein-coupled receptor kinase 2 (GRK2) is localized to centrosomes and mediates epidermal growth factor-promoted centrosomal separation (2013), Mol. Biol. Cell, 24, 2795-2806.
Organisms: Homo sapiens
Substrates and products: ATP + Mst2 protein -> ADP + phosphorylated Mst2 protein
Function: physiological function (the enzyme mediates epidermal growth factorpromoted centrosomal separation)
Localisation: centrosome
Source tissue: HEK-293 cell; HeLa cell; MDA-MB-231 cell
Names used: G protein-coupled receptor kinase 2; GRK2

Rivas, V.; Nogues, L.; Reglero, C.; Mayor, F.; Penela, P. Role of G protein-coupled receptor kinase 2 in tumoral angiogenesis (2016), Mol. Cell. Oncol., 1, e969166.
Organisms: Mus musculus
Natural substrates and products: ATP + [beta-adrenergic receptor] -> ADP + phospho-[beta-adrenergic receptor]
Function: malfunction (decreased enzyme expression in endothelial cells accelerates tumor growth in mice by impairing the pericytes ensheathing the vessels, thereby promoting hypoxia and macrophage infiltration); physiological function (the enzyme regulates physiological and tumor vascularization)
Source tissue: endothelial cell
Names used: G protein-coupled receptor kinase 2; GRK2

Asai, D.; Murata, M.; Toita, R.; Kawano, T.; Nakashima, H.; Kang, J. A high-affinity peptide substrate for G protein-coupled receptor kinase 2 (GRK2) (2019), Amino Acids, 51, 973-976 .
Organisms: Homo sapiens
Substrates and products: ATP + DEMEFTEAESNMN -> ADP + DEMEFpTEAESNMN; ATP + DEMEFTEAESNMNDLVSEYQ -> ADP + DEMEFpTEAESNMNDLVSEYQ; ATP + GEGMDEMEFTEAESNMN -> ADP + GEGMDEMEFpTEAESNMN; ATP + RRREEEEESAAA -> ADP + RRREEEEEpSAAA
Metals and ions: Mg2+ (10 mM used in assay conditions)
Inhibitors (-): CMPD101 (specific inhibitor, i.e. 3-[(4-methyl-5-pyridin-4-yl-1,2,4-triazol-3-yl)methylamino]-N-[[2-(trifluoromethyl)phenyl]methyl]benzamide hydrochloride)
KM: 0.0324 mM for DEMEFTEAESNMNDLVSEYQ (at pH 7.5 and 30°C); 0.0339 mM for DEMEFTEAESNMN (at pH 7.5 and 30°C); 0.1 mM for GEGMDEMEFTEAESNMN (Km above 0.1 mM, at pH 7.5 and 30°C)
Names used: beta-adrenergic receptor kinase 1; G protein-coupled receptor kinase 2; GRK2

Kang, J.H.; Toita, R.; Kawano, T.; Murata, M.; Asai, D. Design of substrates and inhibitors of G protein-coupled receptor kinase 2 (GRK2) based on its phosphorylation reaction (2020), Amino Acids, 52, 863-870 .
Organisms: Homo sapiens
Substrates and products: ATP + AGDVESFLNEA -> ADP + AGDVEpSFLNEA; ATP + beta2-adrenergic receptor -> ADP + phosphorylated beta2-adrenergic receptor; ATP + DEKKEESEESDDDMG -> ADP + DEKKEEpSEESDDDMG; ATP + DEMEFTEAESNMN -> ADP + DEMEFpTEAESNMN; ATP + DEMEFTEAESNMNDLVSEYQ -> ADP + DEMEFpTEAESNMNDLVSEYQ; ATP + EAYEMPSEEGYQD -> ADP + EAYEMPpSEEGYQD; ATP + EEMEFSEAEANMN -> ADP + EEMEFpSEAEANMN; ATP + GEGMDEMEFTEAESNMN -> ADP + GEGMDEMEFpTEAESNMN; ATP + GMEGLGTDITVI -> ADP + GMEGLGpTDITVI; ATP + GPEPWETISEEMNM -> ADP + GPEPWEpTISEEMNM; ATP + GRDKYKTLRQIRQG -> ADP + GRDKYKpTLRQIRQG; ATP + histone deacetylase 6 -> ADP + phosphorylated histone deacetylase 6 (phosphorylation at Ser-670); ATP + insulin receptor substrate-1 -> ADP + phosphorylated insulin receptor substrate-1 (phosphorylation at Ser-307); ATP + KKELQSLYRGFK -> ADP + KKELQpSLYRGFK; ATP + LDTMESDSEVEAI -> ADP + LDTMESDpSEVEAI; ATP + MEPEGESYEDPPQ -> ADP + MEPEGEpSYEDPPQ; ATP + MNDLVSEYQQYQ -> ADP + MNDLVpSEYQQYQ; ATP + PGWEERTHTDGRVF -> ADP + PGWEERpTHTDGRVF; ATP + PPLDDYTHSIPEN -> ADP + PPLDDYpTHSIPEN; ATP + PRAEAEDSFL -> ADP + PRAEAEDpSFL; ATP + rhodopsin -> ADP + phosphorylated rhodopsin; ATP + RRREEEEESAAA -> ADP + RRREEEEEpSAAA; ATP + VKCQKLTDDHVQF -> ADP + VKCQKLpTDDHVQF; ATP + VPSDNIDSQGRNC -> ADP + VPSDNIDpSQGRNC; ATP + VSKTETSQVAPA -> ADP + VSKTETpSQVAPA
Inhibitors (-): balanol; CCG215022; CCG224061; CCG224406; CCG258748; CMPD101; CMPD103A; GSK180736A; S-nitrosylation at Cys-340 inhibits isoform GRK2 activity; paroxetine
KM: 0.0324 mM for DEMEFTEAESNMNDLVSEYQ (pH and temperature not specified in the publication); 0.0339 mM for DEMEFTEAESNMN (pH and temperature not specified in the publication); 0.054 mM for EEMEFSEAEANMN (pH and temperature not specified in the publication); 0.1 mM for GEGMDEMEFTEAESNMN (Km above 0.1 mM, pH and temperature not specified in the publication)
Post-translational modification: phosphoprotein (enzyme phosphorylation at Tyr-13, Try-86, and Try-92 by c-Src and phosphorylation at Ser-685 by protein kinase A are associated with increased enzyme activity, whereas phosphorylation at Ser-670 by CDK2/ERK1/2 negatively regulates enzyme activity)
Names used: G protein-coupled receptor kinase 2; GRK2

Wan, Z.; Zhang, Y.; Chen, L.; Guo, Y.; Li, G.; Wu, D.; Wang, Y. G protein-coupled receptor kinase 2 inhibition improves erectile function through amelioration of endothelial dysfunction and oxidative stress in a rat model of type 2 diabetes (2019), Asian J. Androl., 21, 74-79 .
Organisms: Rattus norvegicus
Protein: Grk2 (P26817)
Inhibitors (-): paroxetine (selective inhibitor)
Expression: up-regulated (type 2 diabetes mellitus leads to markedly increased enzyme expression)
Names used: G protein-coupled receptor kinase 2; GRK2

Kuwasako, K.; Sekiguchi, T.; Nagata, S.; Jiang, D.; Hayashi, H.; Murakami, M.; Hattori, Y.; Kitamura, K.; Kato, J. Inhibitory effects of two G protein-coupled receptor kinases on the cell surface expression and signaling of the human adrenomedullin receptor (2016), Biochem. Biophys. Res. Commun., 470, 894-899 .
Organisms: Homo sapiens
Protein: GRK2 (P25098)
Natural substrates and products: ATP + [beta-adrenergic receptor] -> ADP + phospho-[beta-adrenergic receptor]
Cloning: expressed in HEK-293 cells
Names used: G protein-coupled receptor kinase; GRK2

Xu, G.; Gaul, M.D.; Liu, Z.; DesJarlais, R.L.; Qi, J.; Wang, W.; Krosky, D.; Petrounia, I.; Milligan, C.M.; Hermans, A.; Lu, H.R.; Huang, D.Z.; Xu, J.Z.; Spurlino, J.C. Hit-to-lead optimization and discovery of a potent, and orally bioavailable G protein coupled receptor kinase 2 (GRK2) inhibitor (2020), Bioorg. Med. Chem. Lett., 30, 127602 .
Organisms: Homo sapiens
Protein: GRK2 (P25098)
Natural substrates and products: ATP + [beta-adrenergic receptor] -> ADP + phospho-[beta-adrenergic receptor]
Inhibitors (-): 2-(3-methoxybenzyl)-7-(1H-pyrazol-4-yl)phthalazin-1(2H)-one; 3-(3-fluoro-4-methoxybenzyl)-6-(1H-pyrazol-4-yl)quinazolin-4(3H)-one; 3-(3-methoxybenzyl)-6-(1H-pyrazol-4-yl)quinazolin-4(3H)-one; 3-(4-fluoro-3-methoxybenzyl)-6-(1H-pyrazol-4-yl)quinazolin-4(3H)-one; 3-benzyl-6-(1H-pyrazol-4-yl)quinazolin-4(3H)-one; 3-benzyl-6-(1H-pyrazol-5-yl)quinazolin-4(3H)-one; 3-benzyl-6-(pyridin-4-yl)quinazolin-4(3H)-one; 3-benzyl-6-(pyrimidin-5-yl)quinazolin-4(3H)-one; 3-benzyl-7-(1H-pyrazol-4-yl)quinazolin-4(3H)-one; 3-benzyl-7-fluoro-6-(1H-pyrazol-4-yl)quinazolin-4(3H)-one; 3-benzyl-8-fluoro-6-(1H-pyrazol-4-yl)quinazolin-4(3H)-one; 3-[(1R)-1-(3-methoxyphenyl)ethyl]-6-(1H-pyrazol-4-yl)quinazolin-4(3H)-one; 3-[(1S)-1-(3-methoxyphenyl)ethyl]-6-(1H-pyrazol-4-yl)quinazolin-4(3H)-one; 3-[1-(3-methoxyphenyl)-3-(methylamino)propyl]-6-(1H-pyrazol-4-yl)quinazolin-4(3H)-one; 3-[3-(4-fluorophenoxy)benzyl]-6-(1H-pyrazol-4-yl)quinazolin-4(3H)-one; 3-[3-(difluoromethoxy)benzyl]-6-(1H-pyrazol-4-yl)quinazolin-4(3H)-one; balanol; CCG-224406; GSK180736A; N-(4-fluorophenyl)-3-[[4-oxo-6-(1H-pyrazol-4-yl)quinazolin-3(4H)-yl]methyl]benzamide; N-[(2,6-difluorocyclohexa-1,5-dien-1-yl)methyl]-4-[[4-oxo-6-(1H-pyrazol-4-yl)quinazolin-3(4H)-yl]methyl]benzamide; N-[(2,6-difluorophenyl)methyl]-3-[[4-oxo-6-(1H-pyrazol-4-yl)quinazolin-3(4H)-yl]methyl]benzamide; N-[(4-fluorophenyl)methyl]-3-[[4-oxo-6-(1H-pyrazol-4-yl)quinazolin-3(4H)-yl]methyl]benzamide; paroxetine (modest inhibitory activity); Takeda 103A
IC50: 0.000006 mM for 3-(3-methoxybenzyl)-6-(1H-pyrazol-4-yl)quinazolin-4(3H)-one (pH and temperature not specified in the publication); 0.000009 mM for N-(4-fluorophenyl)-3-[[4-oxo-6-(1H-pyrazol-4-yl)quinazolin-3(4H)-yl]methyl]benzamide (pH and temperature not specified in the publication); 0.00001 mM for N-[(2,6-difluorophenyl)methyl]-3-[[4-oxo-6-(1H-pyrazol-4-yl)quinazolin-3(4H)-yl]methyl]benzamide (IC50 below 0.00001 mM, pH and temperature not specified in the publication); 0.00001 mM for N-[(4-fluorophenyl)methyl]-3-[[4-oxo-6-(1H-pyrazol-4-yl)quinazolin-3(4H)-yl]methyl]benzamide (IC50 below 0.00001 mM, pH and temperature not specified in the publication); 0.000012 mM for 3-[1-(3-methoxyphenyl)-3-(methylamino)propyl]-6-(1H-pyrazol-4-yl)quinazolin-4(3H)-one (pH and temperature not specified in the publication); 0.000013 mM for 3-[(1R)-1-(3-methoxyphenyl)ethyl]-6-(1H-pyrazol-4-yl)quinazolin-4(3H)-one (pH and temperature not specified in the publication); 0.000018 mM for 3-(4-fluoro-3-methoxybenzyl)-6-(1H-pyrazol-4-yl)quinazolin-4(3H)-one (pH and temperature not specified in the publication); 0.000019 mM for 2-(3-methoxybenzyl)-7-(1H-pyrazol-4-yl)phthalazin-1(2H)-one (pH and temperature not specified in the publication); 0.000078 mM for 3-[3-(4-fluorophenoxy)benzyl]-6-(1H-pyrazol-4-yl)quinazolin-4(3H)-one (pH and temperature not specified in the publication); 0.000095 mM for 3-benzyl-6-(1H-pyrazol-4-yl)quinazolin-4(3H)-one (pH and temperature not specified in the publication); 0.000206 mM for 3-[3-(difluoromethoxy)benzyl]-6-(1H-pyrazol-4-yl)quinazolin-4(3H)-one (pH and temperature not specified in the publication); 0.000278 mM for 3-benzyl-7-fluoro-6-(1H-pyrazol-4-yl)quinazolin-4(3H)-one (pH and temperature not specified in the publication); 0.000472 mM for 3-benzyl-8-fluoro-6-(1H-pyrazol-4-yl)quinazolin-4(3H)-one (pH and temperature not specified in the publication); 0.00211 mM for 3-[(1S)-1-(3-methoxyphenyl)ethyl]-6-(1H-pyrazol-4-yl)quinazolin-4(3H)-one (pH and temperature not specified in the publication); 0.00275 mM for 3-(3-fluoro-4-methoxybenzyl)-6-(1H-pyrazol-4-yl)quinazolin-4(3H)-one (pH and temperature not specified in the publication); 0.0041 mM for 3-benzyl-7-(1H-pyrazol-4-yl)quinazolin-4(3H)-one (pH and temperature not specified in the publication); 0.02 mM for N-[(2,6-difluorocyclohexa-1,5-dien-1-yl)methyl]-4-[[4-oxo-6-(1H-pyrazol-4-yl)quinazolin-3(4H)-yl]methyl]benzamide (pH and temperature not specified in the publication); 0.025 mM for 3-benzyl-6-(pyridin-4-yl)quinazolin-4(3H)-one (pH and temperature not specified in the publication); 0.1 mM for 3-benzyl-6-(1H-pyrazol-5-yl)quinazolin-4(3H)-one (IC50 above 0.1 mM, pH and temperature not specified in the publication); 0.1 mM for 3-benzyl-6-(pyrimidin-5-yl)quinazolin-4(3H)-one (IC50 above 0.1 mM, pH and temperature not specified in the publication)
Source tissue: cardiac muscle fiber
Names used: G protein coupled receptor kinase; G-protein receptor kinase 2; GRK2

Ye, W.; Yang, S.; Zhang, L.; Deng, Z.; Li, W.; Zhang, J.; Zhang, L.; Yun, Y.; Chen, A.; Cao, D. Multistep virtual screening for rapid identification of G protein-coupled receptors kinase 2 inhibitors for heart failure treatment (2019), Chemometr. Intell. Lab. Syst., 185, 32-40 .
Organisms: Homo sapiens
Protein: GRK2 (P25098)
Natural substrates and products: ATP + [beta-adrenergic receptor] -> ADP + phospho-[beta-adrenergic receptor]
Inhibitors (-): (6R)-6-([[(1S)-1-(5-fluoro-2-methoxyphenyl)ethyl]amino]methyl)-4,5,6,7-tetrahydropyrazolo[1,5-a]pyrimidine-3-carboxamide; 1-[(3R)-1-benzylpyrrolidin-3-yl]-3-[(3,5-dimethyl-1,2-oxazol-4-yl)methyl]urea; 2-[(2-amino-2-oxoethyl)(propan-2-yl)amino]-N-[(1S)-1-(naphthalen-2-yl)ethyl]acetamide; 2-[(3S)-3-[(phenylsulfanyl)methyl]pyrrolidin-1-yl]-N-(pyridin-3-ylmethyl)acetamide; 3-cyano-N-[[(3R)-1-(thiophen-2-ylmethyl)piperidin-3-yl]methyl]benzamide; 4-acetyl-N-[(2S)-2-(dimethylamino)-2-(4-methoxyphenyl)ethyl]-1H-pyrrole-2-carboxamide; 4-acetyl-N-[2-(3,4-dihydroisoquinolin-2(1H)-yl)-2-methylpropyl]-1H-pyrrole-2-carboxamide; 4-acetyl-N-[[(3R)-1-benzylpiperidin-3-yl]methyl]-1H-pyrrole-2-carboxamide; 5-(4-fluorophenyl)-N-[[(3S,5R,8aR)-hexahydro-1H-pyrrolo[2,1-c][1,4]oxazin-3-yl]methyl]-5-oxopentanamide; 5-fluoro-N-(imidazo[1,2-a]pyridin-2-ylmethyl)-2-methoxybenzamide; CCG224406; CCG258208; GSK180736A; N-(4-acetylphenyl)-N2-[(3-chlorophenyl)methyl]-N2-methyl-L-alaninamide; N-(4-cyanophenyl)-3-[4-(4-hydroxyphenyl)-3,6-dihydropyridin-1(2H)-yl]propanamide; N-[(2R)-2-(3,4-dihydroisoquinolin-2(1H)-yl)butyl]-N'-(1-ethyl-1H-pyrazol-4-yl)urea; N-[(2R)-2-(3,4-dihydroisoquinolin-2(1H)-yl)propyl]-N'-[(2S)-1-(1H-pyrrol-1-yl)propan-2-yl]urea; N-[1-[benzyl(methyl)amino]-2-methylpropan-2-yl]-6-methyl-4-oxo-1,4-dihydropyridine-3-carboxamide; N2-methyl-N2-[[4-(methylsulfanyl)phenyl]methyl]-N-(1,3,5-trimethyl-1H-pyrazol-4-yl)-L-alaninamide; N3-[(6-fluoroquinolin-8-yl)methyl]-N-[(pyridin-3-yl)methyl]-beta-alaninamide; paroxetine; Takeda CMPD 101; Takeda CMPD 103A
Names used: G protein-coupled receptors kinase 2; GRK2